BHLHE22: pathway-derived functional interactions
Reactome functional interaction network. Organism: Homo sapiens.

- BHLHE22 inhibits (-) and is acted on by [activation, inhibition] HEYL, HOXC8, ILF3, SNAI1, SP1, ZEB2.
- BHLHE22 is functionally linked, without direction, to [same complex, shared input] PRDM8.
- BHLHE22 is functionally linked, without direction, to [same reaction] FOXF1.